MNXR201088: reaction in the MetaNetX namespace

Reaction: 3',2'-cGAMP (MNXM1129765) + diphosphate (MNXM11) = pppA(2'-5')pG (MNXM1129766)
Mass and charge balanced.
Compounds:
- 3',2'-cGAMP (MNXM1129765; chebi:177334), C20H22N10O13P2, charge -2, SMILES NC1=NC2=C(N=CN2[C@@H]2O[C@@H]3COP(=O)([O-])O[C@@H]4[C@H](O)[C@@H](COP(=O)([O-])O[C@H]3[C@H]2O)O[C@H]4N2C=NC3=C(N)N=CN=C32)C(=O)N1
- diphosphate (MNXM11; chebi:33019), HO7P2, charge -3, SMILES [H]OP(=O)([O-])OP(=O)([O-])[O-]
- pppA(2'-5')pG (MNXM1129766; chebi:177335), C20H23N10O20P4, charge -5, SMILES NC1=NC2=C(N=CN2[C@@H]2O[C@H](COP(=O)([O-])O[C@@H]3[C@H](O)[C@@H](COP(=O)([O-])OP(=O)([O-])OP(=O)([O-])[O-])O[C@H]3N3C=NC4=C(N)N=CN=C43)[C@@H](O)[C@H]2O)C(=O)N1

The same reaction in each source database:
- Rhea 68352: pppA(2'-5')pG = 3',2'-cGAMP + diphosphate
